Pathway figure: Somatic mutations in salivary duct carcinoma and potential therapeutic targets
Paper: Somatic mutations in salivary duct carcinoma and potential therapeutic targets. Timothy K. Khoo, et al. Oncotarget. 2017 Sep 29;8(44):75893-75903. PMC5652672, F3
Candidate Homo sapiens genes, from OCR of the figure and alias matching: ERBB2, PIK3CA, PTEN, MTOR

Caption: Activation of this pathway leads to proliferation and survival of cells. Section (A) demonstrates normal inhibition of HER2 signaling pathway by Trastuzumab in cancers without mutations that may confer resistance. Section (B) demonstrates mutations in HRAS which lead to constitutive activation of the Ras gene downstream of Trastuzumab inhibition thus leading to resistance to Trastuzumab. MEK inhibitors such as Selumetinib act downstream of these activating mutations and can overcome the effects of HRAS mutations. Section (C) demonstrates mutations in PIK3Ca which lead to constitutive activation of this pathway downstream of Trastuzumab inhibition thus, leading to resistance of Trastuzumab therapy. Section (D) demonstrates mutations in PTEN that lead to truncation or a frameshift mutation resulting in a loss of function. PTEN inhibits the activation of PI3K hence, the loss of function is thought to contribute to resistance to Trastuzumab therapy. In both section C and section D a potential therapy downstream of these mutations conferring resistance to Trastuzumab include mTOR inhibitors such as Everolimus. Abbreviations: Chr - Chromosome; MAPK - Mitogen-Activated Protein Kinase; mTOR - Mechanistic Target of Rapamycin; PI3K - Phosphatidylinositol-4,5-Bisphosphonate 3-Kinase.
